Aminoglutethimide (USP/INN)
KEGG drug D00574
Also called: Cytadren (TN)

[Properties]
- Formula: C13H16N2O2
- Exact mass: 232.1212
- Mol weight: 232.28

[Efficacy]
- Adrenocortical suppressant, Antineoplastic, Estrogen biosynthesis inhibitor

[Targets]
- CYP19A1 (ARO)

[Pathways of the targets]
- Steroid hormone biosynthesis (hsa00140)

[Class]
- Antineoplastic
- DG01596  Aromatase inhibitor

[Classification]
- Anatomical Therapeutic Chemical (ATC) classification > L ANTINEOPLASTIC AND IMMUNOMODULATING AGENTS > L02 ENDOCRINE THERAPY > L02B HORMONE ANTAGONISTS AND RELATED AGENTS > L02BG Aromatase inhibitors > L02BG01 Aminoglutethimide
- Drug groups > Antineoplastic > DG01596  Aromatase inhibitor
- Target-based classification of drugs > Enzymes > Oxidoreductases (EC1) > Cytochrome P450 > CYP19A1 (ARO)

[Comment]
- Aromatase inhibitor
- Same as: C07617
- ATC code: L02BG01

[Cross-references]
- CAS: 125-84-8
- PubChem: 7847640
- ChEBI: 2654
- LigandBox: D00574
- J-GLOBAL: J5.378C
